clevidipine
Homo sapiens, Comparative Toxicogenomics Database, MeSH C118563

Clevidipine results in decreased activity of protein:
- CYP1A1, CYP1B1 (PMID 33814510)

Interactions in context:
- clevidipine inhibits the reaction [Chenodeoxycholic Acid promotes the reaction [NCOA2 protein modified form binds to NR1H4 protein]] (PMID 27773686)

Effects on cell and tissue processes:
- clevidipine results in decreased regulation of blood pressure, in Blood Vessels (PMID 17714030)
